One subsystem of Jerby2010_Liver_Metabolism (BioModels MODEL1009150002), a genome-scale metabolic model of an unnamed organism: 5 reactions and 4 genes.

reaction | equation | compartment | EC | gene rule | PMID
Acetoacetyl-CoA:acetate CoA-transferase | Acetoacetate + ATP + CoA <-> Acetoacetyl-CoA + AMP + Diphosphate | cytoplasm | 6.2.1.16 | 65985.1 | -
methylmalonate-semialdehyde dehydrogenase (malonic semialdehyde), mitochondrial | CoA + Malonate semialdehyde + NAD+ -> Acetyl-CoA + CO2 + NADH | mitochondrion | 1.2.1, 1.2.1.18, 1.2.1.27 | 4329.1 | -
acetyl-CoA synthase (propionate) | ATP + CoA + Propionate (n-C3:0) -> AMP + Propanoyl-CoA + Diphosphate | cytoplasm | 6.2.1.17 | (55902.1) or (65985.1) or (55902.2) | -
2-methylcitrate synthase | H2O + Oxaloacetate + Propanoyl-CoA -> 2-Methylcitrate + CoA + H+ | cytoplasm | 2.3.3.5 | - | -
Acetoacetate decarboxylation (irreversible), mitochondrial | Acetoacetate + H+ -> Acetone + CO2 | mitochondrion | 4.1.1.4 | - | -

Subsystem: Propanoate Metabolism